Curated chemical-gene interactions, Comparative Toxicogenomics Database
Organism: Rattus norvegicus

The compound results in increased expression of mRNA:
- Gabbr1, Gabra4, Gabra6, Gabrb3, Gabrd, Gabrq, Slc6a11, Slc6a12 (PMID 15802192)

The compound results in decreased expression of mRNA:
- Gabra1, Gabra3, Gad1, Gad2 (PMID 15802192)

Compound: phenobarbital quinidine (MeSH C033457)
